Binimetinib (JAN/USAN/INN)
KEGG drug D10604
Also called: Mektovi (TN)

## Properties
- Formula: C17H15BrF2N4O3
- Exact mass: 440.0296
- Mol weight: 441.23

## Efficacy
- Antineoplastic, Mitogen-activated extracellular signal-regulated kinase (MEK) inhibitor

## Diseases
- Melanoma (BRAF mutation positive)

## Targets
- MAP2K (MEK)

## Pathways of the targets
- MAPK signaling pathway (hsa04010)
- Thyroid hormone signaling pathway (hsa04919)
- Pathways in cancer (hsa05200)
- Colorectal cancer (hsa05210)
- Thyroid cancer (hsa05216)
- Melanoma (hsa05218)

## Networks
- Colorectal cancer (nt06260)
- Melanoma (nt06268)
- Thyroid cancer (nt06274)

## Class
- Antineoplastic
- DG03137  MEK inhibitor

## Classification
- Anatomical Therapeutic Chemical (ATC) classification > L ANTINEOPLASTIC AND IMMUNOMODULATING AGENTS > L01 ANTINEOPLASTIC AGENTS > L01E PROTEIN KINASE INHIBITORS > L01EE Mitogen-activated protein kinase (MEK) inhibitors > L01EE03 Binimetinib
- USP drug classification > Antineoplastics > Molecular Target Inhibitors > MAPK/ MEK Inhibitors > Binimetinib
- Therapeutic category of drugs in Japan > 4  Agents affecting cellular function > 42  Antineoplastics > 429  Miscellaneous > 4291  Other Antitumors
- Drug groups > Antineoplastic > DG03137  MEK inhibitor
- Target-based classification of drugs > Protein kinases > Serine/threonine kinases > STE group > MAP2K (MEK)
- New drug approvals in the USA [br08319.html] > New molecular entities and new therapeutic biological products
- New drug approvals in Europe [br08329.html] > European public assessment reports (EPAR) authorised medicine
- New drug approvals in Japan [br08318.html] > Drugs with new active ingredients
- New drug approvals in the USA, Europe and Japan [br08328.html] > Approval dates by FDA, EMA and PMDA
- Pharmacogenomic biomarkers [br08341.html] > Somatic variations in targeted cancer therapies

## Comment
- Therapeutic category: 4291
- ATC code: L01EE03
- Product: D10604<JP/US>

## Cross-references
- CAS: 606143-89-9
- PubChem: 254741566
- ChEBI: 145371
- PDB-CCD: QO7[PDBj]
